# KMT5B
Organism: Homo sapiens
Modification: methylation
Protein name: Histone-lysine N-methyltransferase KMT5B

Substrates and sites (the sources may list a subunit or partner of the modifying enzyme):
1. H4C14: Lys21 [SIGNOR; PMID 24396869]